MS4A4E (Homo sapiens): relations recorded in Comparative Toxicogenomics Database

MS4A4E is affected by 2-palmitoylglycerol [PMID 37199045]; Licochalcone B [PMID 33647349]; benzo[a]pyrene [PMID 30157460]; benzo[e]pyrene [PMID 30157460]; methapyrilene [PMID 30157460].